Cilium and Associated Proteins
KEGG BRITE hierarchy ko03037

[Primary cilia and associated proteins]
BBSome
  K16746 BBS1; Bardet-Biedl syndrome 1 protein
  K16747 BBS2; Bardet-Biedl syndrome 2 protein
  K16531 BBS4; Bardet-Biedl syndrome 4 protein
  K16748 BBS5; Bardet-Biedl syndrome 5 protein
  K16749 BBS7; Bardet-Biedl syndrome 7 protein
  K16781 TTC8, BBS8; tetratricopeptide repeat protein 8
  K19398 BBS9; Bardet-Biedl syndrome 9 protein
  K07951 ARL6, BBS3; ADP-ribosylation factor-like protein 6
  K19399 BBIP1; BBSome-interacting protein 1
  K19400 LZTFL1; leucine zipper transcription factor-like protein 1
  K28689 CCDC28B; coiled-coil domain-containing protein 28B
BBS-CCT complex
  K09492 MKKS; McKusick-Kaufman syndrome protein
  K19401 BBS10; Bardet-Biedl syndrome 10 protein
  K19402 BBS12; Bardet-Biedl syndrome 12 protein
  K09493 CCT1, TCP1; T-complex protein 1 subunit alpha
  K09494 CCT2; T-complex protein 1 subunit beta
  K09495 CCT3, TRIC5; T-complex protein 1 subunit gamma
  K09496 CCT4; T-complex protein 1 subunit delta
  K09497 CCT5; T-complex protein 1 subunit epsilon
  K09500 CCT8; T-complex protein 1 subunit theta
Intraflagellar transport (IFT) complex A
  K19671 WDR19, IFT144; WD repeat-containing protein 19
  K19672 IFT140; intraflagellar transport protein 140
  K19673 TTC21B, IFT139B; tetratricopeptide repeat protein 21B
  K19656 IFT122; intraflagellar transport protein 122
  K19674 WDR35, IFT121; WD repeat-containing protein 35
  K19675 IFT43; intraflagellar transport protein 43
Intraflagellar transport (IFT) complex B1
  K16474 IFT88; intraflagellar transport protein 88
  K19677 IFT81; intraflagellar transport protein 81
  K19679 IFT74; intraflagellar transport protein 74
  K19683 TTC30, DYF1; tetratricopeptide repeat protein 30
  K19681 IFT52; intraflagellar transport protein 52
  K19682 IFT46; intraflagellar transport protein 46
  K07934 IFT27, RAYL, RABL4; intraflagellar transport protein 27
  K19369 HSPB11; heat shock protein beta-11
  K07935 IFT22, RABL5; intraflagellar transport protein 22
Intraflagellar transport (IFT) complex B2
  K19676 IFT172; intraflagellar transport protein 172
  K19678 IFT80; intraflagellar transport protein 80
  K04638 IFT57, HIPPI, ESRRBL1; intraflagellar transport protein 57
  K19680 TRAF3IP1, IFT54; TRAF3-interacting protein 1
  K19684 CLUAP1, DYF3; clusterin-associated protein 1
  K16473 IFT20; intraflagellar transport protein 20
Dynein and associated proteins
  K10414 DYNC2H, DNCH2; dynein cytoplasmic 2 heavy chain
  K10417 DYNC2LI; dynein cytoplasmic 2 light intermediate chain
  K22866 TCTEX1D2; tctex1 domain-containing protein 2
  K22868 WDR34; WD repeat-containing protein 34
  K22869 WDR60; WD repeat-containing protein 60
Kinesin-2 and associated proteins
  K10394 KIF3A; kinesin family member 3A
  K20196 KIF3B; kinesin family member 3B
  K20198 KIF17; kinesin family member 17
  K25388 KIFAP3, KAP3; kinesin-associated protein 3
MKS complex
  K19332 MKS1; Meckel syndrome type 1 protein
  K16740 AHI1; jouberin
  K19384 TMEM17; transmembrane protein 17
  K19348 TMEM67, MKS3; meckelin
  K22764 TMEM107; transmembrane protein 107
  K19385 TMEM216; transmembrane protein 216
  K26674 TMEM218; transmembrane protein 218
  K19362 TMEM231; transmembrane protein 231
  K22765 TMEM237; transmembrane protein 237
  K19382 TCTN1_3; tectonic-1/3
  K19361 TCTN2; tectonic-2
  K16744 B9D1; B9 domain-containing protein 1
  K16745 B9D2; B9 domain-containing protein 2
  K16550 RPGRIP1L; protein fantom
  K19352 CC2D2A; coiled-coil and C2 domain-containing protein 2A
  K25389 TXNDC15; thioredoxin domain-containing protein 15
Nephronophthisis-related proteins
  K19657 NPHP1; nephrocystin-1
  K19626 INVS; inversin
  K19360 NPHP3; nephrocystin-3
  K16478 NPHP4; nephrocystin-4
  K16774 IQCB1, NPHP5; IQ calmodulin-binding motif-containing protein 1
  K16533 CEP290, NPHP6; centrosomal protein CEP290
  K09233 GLIS2; zinc finger protein GLIS2
  K23405 DCDC2; doublecortin domain-containing protein 2
  K22870 ZNF423; zinc finger protein 423
Ciliogenesis and planar polarity effectors (CPLANE) complex
  K22859 JBTS17, CPLANE1; protein JBTS17
  K22860 RSG1, CPLANE2; REM2 and Rab-like small GTPase 1
  K22861 FUZ, CPLANE3; protein fuzzy
  K22862 INTU, CPLANE4, PDZD6; protein inturned
  K22863 WDPCP, CPLANE5; WD repeat-containing and planar cell polarity effector protein
EVC complex
  K19605 EVC1; ellis van creveld syndrome protein 1
  K19608 EVC2; ellis van creveld syndrome protein 2
  K23852 EFCAB7; EF-hand calcium-binding domain-containing protein 7
  K24677 IQCE; IQ domain-contaning protein E
USH complex and associated proteins
  K10359 MYO7A, USH1B; myosin VIIa
  K21877 USH1C; harmonin
  K06813 CDH23, USH1D; cadherin 23
  K16500 PCDH15, USH1F; protocadherin-15
  K21878 USH1G; Usher syndrome type-1G protein
  K19636 USH2A; usherin
  K18263 ADGRV1, GPR98, USH2C; adhesion G-protein coupled receptor V1
  K21879 WHRN, USH2D; whirlin
  K21880 MPP1; MAGUK 55 kDa erythrocyte membrane protein
  K06103 CASK; calcium/calmodulin-dependent serine protein kinase [EC:2.7.11.1]
  K17697 DOCK4; dedicator of cytokinesis protein 4
  K21414 ANKS4B, HARP; ankyrin repeat and SAM domain-containing protein 4B
  K21881 USHBP1, MCC2; Usher syndrome type-1C protein-binding protein 1
  K13858 SLC4A7, NBC3; solute carrier family 4 (sodium bicarbonate cotransporter), member 7
  K21882 PDZD7; PDZ domain-containing protein 7
  K23837 CIB2; calcium and integrin-binding protein 2
  K23841 CLRN; clarin
Tubulin polyglutamylase and associated proteins
  K16581 TPGS1; tubulin polyglutamylase complex subunit 1
  K16605 TPGS2; tubulin polyglutamylase complex subunit 2
  K16606 LRRC49; leucine-rich repeat-containing protein 49
  K16607 NICN1; nicolin-1
  K16599 TTLL1; tubulin polyglutamylase TTLL1 [EC:6.3.2.61]
  K16608 TTLL3_8; tubulin monoglycylase TTLL3/8 [EC:6.3.2.-]
  K16601 TTLL4; tubulin polyglutamylase TTLL4 [EC:6.3.2.62]
  K16602 TTLL5; tubulin polyglutamylase TTLL5 [EC:6.3.2.61]
  K16582 TTLL6_13; tubulin polyglutamylase TTLL6/13 [EC:6.3.2.61]
  K16583 TTLL7; tubulin polyglutamylase TTLL7 [EC:6.3.2.62]
  K16604 TTLL11; tubulin polyglutamylase TTLL11 [EC:6.3.2.-]
Other primary cilia associated proteins
  K16741 ALMS1; alstrom syndrome protein 1
  K21415 ANKS6; ankyrin repeat and SAM domain-containing protein 6
  K16742 ARL2BP, BART; ADP-ribosylation factor-like protein 2-binding protein
  K07944 ARL3; ADP-ribosylation factor-like protein 3
  K07962 ARL13B, ARL2L1; ADP-ribosylation factor-like protein 13B
  K22864 ARMC9; LisH domain-containing protein ARMC9
  K16540 AZI1, CEP131; 5-azacytidine-induced protein 1
  K23402 CBY1; protein chibby 1
  K25390 CETN4; centrin-4
  K25391 DBN1; drebrin
  K16534 DISC1; disrupted in schizophrenia 1 protein
  K16470 DZIP1; zinc finger protein DZIP1
  K23868 FAM92; protein FAM92
  K24653 FAM149; primary cilium assembly protein FAM149
  K16772 FAM161; protein FAM161
  K16535 FOPNL, FOR20; lisH domain-containing protein FOPNL
  K08828 ICK; intestinal cell (MAK-like) kinase [EC:2.7.11.22]
  K08817 CDK20, CCRK; cyclin-dependent kinase 20 [EC:2.7.11.22]
  K28444 TBC1D32, BROMI; TBC1 domain family member 32
  K08857 NEK1_4_5; serine/threonine-protein kinase Nek1/4/5 [EC:2.7.11.1]
  K20877 NEK8; serine/threonine-protein kinase Nek8 [EC:2.7.11.1]
  K16480 OFD1; oral-facial-digital syndrome 1 protein
  K16537 PCM1; pericentriolar material 1 protein
  K25393 PIFO; protein pitchfork
  K26197 GPRASP2; G-protein coupled receptor-associated sorting protein 2
  K19865 PKHD1; fibrocystin
  K16482 POC1; centriolar protein POC1
  K18040 PTPN23; tyrosine-protein phosphatase non-receptor type 23 [EC:3.1.3.48]
  K16484 RTTN; rotatin
  K24869 SCAPER; S phase cyclin A-associated protein in the endoplasmic reticulum
  K22938 SDCCAG3, ENTR1; serologically defined colon cancer antigen 3
  K16488 SDCCAG8; serologically defined colon cancer antigen 8
  K06229 SUFU; suppressor of fused
  K23404 TAPT1; transmembrane anterior posterior transformation protein 1
  K25394 TMEM80; transmembrane protein 80
  K22867 TMEM138; transmembrane protein 138
  K24886 TOGARAM; TOG array regulator of axonemal microtubules protein
  K16801 CEP19; centrosomal protein CEP19
  K16455 CEP41, TSGA14; centrosomal protein CEP41
  K16765 CEP78; centrosomal protein CEP78
  K16458 CEP104; centrosomal protein CEP104
  K16771 CSPP1; centrosome and spindle pole-associated protein 1
  K25395 CFAP36; cilia- and flagella-associated protein 36
  K25396 CFAP126; protein Flattop
  K28375 CFAP263; cilia- and flagella-associated protein 263
  K23456 CFAP410, C21ORF2; cilla- and flagella-associated protein
  K25392 CCDC88A; girdin
  K27917 CCDC13; coiled-coil domain-containing protein 13
  K25397 CCDC66; coiled-coil domain-containing protein 66
  K25398 CCDC68; coiled-coil domain containing protein 68
  K25399 CCDC120; coiled-coil domain containing protein 120
  K16754 CEP83, CCDC41; centrosomal protein CEP83
  K16543 CEP89; centrosomal protein CEP89
  K16462 CEP164; centrosomal protein CEP164
  K16471 FBF1, ALB; Fas-binding factor 1
  K25400 SCLT1; sodium channel and clathrin linker 1
  K16453 CCP110, CEP110; centrosomal protein CEP110
  K16717 CEP97; centrosomal protein CEP97
  K27678 ENKD1; enkurin domain-containing protein 1
  K16461 CEP135, CEP4; centrosomal protein CEP135
  K16751 C2CD3; C2 domain-containing protein 3
  K16469 CROCC; rootletin
  K25226 C8ORF37; protein C8orf37
  K24828 LCA5; lebercilin
  K25401 LRRC45; leucine-rich repeat-containing protein 45
  K25402 CYS1; cystin-1
  K04985 PKD1; polycystin 1
  K04986 PKD2; polycystin 2
  K04987 PKD1L1; polycystin 1L1
  K04990 PKD2L1; polycystin 2L1
  K07931 RABL2; Rab-like protein 2
  K20173 RILPL1; RILP-like protein 1
  K25403 RILPL2; RILP-like protein 2
  K17343 PRPH2, TSPAN22; peripherin-2
  K24165 PCARE; photoreceptor cilium actin regulator
  K19637 PRCD; progressive rod-cone degeneration protein
  K25404 RD3; protein RD3
  K04254 RGR; retinal G protein coupled receptor
  K13765 RGS9; regulator of G-protein signaling 9
  K25405 RGS9BP; regulator of G-protein signaling 9-binding protein
  K17344 ROM1, TSPAN23; rod outer segment membrane protein 1
  K19600 TUB, TULP; tubby and related proteins
  K19538 RP1; retinitis pigmentosa 1
  K18272 RP2; protein XRP2
  K19607 RPGR; X-linked retinitis pigmentosa GTPase regulator
  K16512 RPGRIP1; X-linked retinitis pigmentosa GTPase regulator-interacting protein 1
  K08829 MAK; male germ cell-associated kinase [EC:2.7.11.22]
  K10631 TOPORS; E3 ubiquitin-protein ligase Topors [EC:2.3.2.27]
  K16780 SSNA1; sjoegren syndrome nuclear autoantigen 1
  K22865 TALPID3, JBTS23; protein TALPID3
  K25138 ANKRD26; ankyrin repeat domain-containing protein 26
  K19685 TTC26, IFT56, DYF13; intraflagellar transport protein 56
  K24759 WDR90; WD repeat-containing protein 90
  K27918 BLTP2, HOB; bridge-like lipid transfer protein family member 2
  K28284 KIAA1549; UPF0606 protein KIAA1549

[Motile cilia and associated proteins]
Dynein arm
  K10408 DNAH; dynein axonemal heavy chain
  K10409 DNAI1; dynein axonemal intermediate chain 1
  K11143 DNAI2; dynein axonemal intermediate chain 2
  K24722 DNAI3, WDR63; dynein axonemal intermediate chain 3
  K24723 DNAI4, WDR78; dynein axonemal intermediate chain 4
  K10410 DNALI; dynein axonemal light intermediate chain 1
  K10411 DNAL1; dynein axonemal light chain 1
  K10412 DNAL4; dynein axonemal light chain 4
  K10419 DYNLRB, DNCL2; dynein light chain roadblock-type
  K10418 DYNLL; dynein light chain LC8-type
  K10420 DYNLT1_3; dynein light chain Tctex-type 1/3
  K25419 DYNLT2, TCTE3; dynein light chain Tctex-type 2
  K25420 DYNLT4, TCTEX1D4; dynein light chain Tctex-type 4
  K25421 DYNLT5, TCTEX1D1; dynein light chain Tctex-type 5
  K16465 CETN1; centrin-1
  K17580 CASC1; cancer susceptibility candidate protein 1
Dynein assembly factors
  K19750 DNAAF1, LRRC50, ODA7; dynein axonemal assembly factor 1
  K19751 DNAAF2, KTU, PF13; dynein axonemal assembly factor 2
  K19752 DNAAF3, PF22; dynein axonemal assembly factor 3
  K19758 DNAAF4, DYX1C1; dynein axonemal assembly factor 4
  K19759 DNAAF5; dynein axonemal assembly factor 5
  K24253 DNAAF6, PIH1D3; dynein axonemal assembly factor 6
  K24030 ZMYND10; zinc finger MYND domain-containing protein 10
  K25423 DNAAF8; dynein axonemal assembly factor 8
  K25424 DNAAF9; dynein axonemal assembly factor 9
  K24761 WDR92, DNAAF10; dynein axonemal assembly factor 10
  K19753 LRRC6, DNAAF11; dynein axonemal assembly factor 11
  K25425 LRRC56; leucine-rich repeat-containing protein 56
  K19870 SPAG1; sperm-associated antigen 1
  K25426 PIH1D1; PIH1 domain-containing protein 1
  K25427 PIH1D2; PIH1 domain-containing protein 2
  K04499 RUVBL1, RVB1, INO80H; RuvB-like protein 1 [EC:5.6.2.4]
  K11338 RUVBL2, RVB2, INO80J; RuvB-like protein 2 [EC:5.6.2.3]
  K19760 DAW1; dynein assembly factor with WDR repeat domains 1
  K19868 NME8, TXNDC3; thioredoxin domain-containing protein 3
  K24229 CFAP298; cilia- and flagella-associated protein 298
  K24230 CFAP300; cilia- and flagella-associated protein 300
  K24652 TTC12; tetratricopeptide repeat protein 12
Modifier of inner arms (MIA) complex
  K25439 CFAP100, MIA1; cilia- and flagella-associated protein 100
  K25440 CFAP73, CCDC42; CFAP73 family protein
Tether/Tether head (T/TH) complex
  K24223 CFAP43, WDR96; cilia- and flagella-associated protein 43
  K24224 CFAP44, WDR52; cilia- and flagella-associated protein 44
ODA docking complex
  K23732 CCDC63_114; coiled-coil domain-containing protein 63/114
  K24125 ODAD2, ARMC4; outer dynein arm-docking complex subunit 2
  K23733 ODAD3, CCDC151; outer dynein arm-docking complex subunit 3
  K24254 ODAD4, TTC25; outer dynein arm-docking complex subunit 4
  K27179 ODAD5, CLXN, EFCAB1; outer dynein arm-docking complex subunit 5
  K25441 MNS1; meiosis-specific nuclear structural protein 1
96 nano-molecular ruler
  K23729 CCDC39; coiled-coil domain-containing protein 39
  K23730 CCDC40; coiled-coil domain-containing protein 40
Tektins
  K18628 TEKT1; tektin-1
  K18629 TEKT2; tektin-2
  K18630 TEKT3; tektin-3
  K18631 TEKT4; tektin-4
  K18632 TEKT5; tektin-5
Nexin-dynein regulatory complex
  K19754 DRC1; dynein regulatry complex protein 1
  K23728 CCDC65, DRC2; dynein regulatory complex subunit 2
  K25443 DRC3; dynein regulatory complex subunit 3
  K19942 GAS8, DRC4; dynein regulatory complex subunit 4
  K25450 TCTE1, DRC5; dynein regulatory complex subunit 5
  K10279 FBXL13, DRC6; dynein regulatory complex subunit 6
  K25451 DRC7; dynein regulatory complex subunit 7
  K25452 EFCAB2, DRC8; dynein regulatory complex subunit 8
  K24841 IQCG, DRC9; dynein regulatory complex subunit 9
  K24839 IQCD, DRC10; dynein regulatory complex subunit 10
  K24837 IQCA, DRC11; dynein regulatory complex subunit 11
Radial spoke
  K19755 RSPH1; radial spoke head protein 1
  K23965 RSPH3; radial spoke head protein 3
  K19756 RSPH4_6; radial spoke head protein 4/6
  K19757 RSPH9; radial spoke head protein 9
  K25458 RSPH10B; radial spoke head protein 10B
  K25457 ROPN1L; ropporin-1-like protein
  K12739 PPIL6; peptidyl-prolyl cis-trans isomerase-like 6 [EC:5.2.1.8]
  K25459 RSPH14, RTDR1; radial spoke head protein 14
  K09519 DNAJB13; DnaJ homolog subfamily B member 13
  K20790 NME5; nucleoside diphosphate kinase homolog 5
Calmodulin-spoke complex
  K25460 CFAP61; cilia- and flagella-associated protein 61
  K25461 CFAP91, MAATS1; cilia- and flagella-associated protein 91
  K24228 WDR66, CFAP251; cilia- and flagella-associated protein 251
Other motile cilia associated proteins
  K23731 CCDC103; coiled-coil domain-containing protein 103
  K16809 CEP162; centrosomal protein CEP162
  K25470 CFAP20; cilia- and flagella-associated protein 20
  K24728 CFAP52, WDR16; cilia- and flagella-associated protein 52
  K24225 CFAP53; cilia- and flagella-associated protein 53
  K24729 CFAP57, WDR65; cilia- and flagella-associated protein 57
  K24932 CFAP70, TTC18; cilia- and flagella-associated protein 70
  K28109 CFAP90; cilia- and flagella-associated protein 90
  K28374 CFAP184; cilia- and flagella-associated protein 184
  K25471 CFAP206; cilia- and flagella-associated protein 206
  K28375 CFAP263; cilia- and flagella-associated protein 263
  K28111 CIMIP2B, FAM166B; ciliary microtubule inner protein 2B
  K28112 CIMIP2C, FAM166C; ciliary microtubule inner protein 2C
  K28113 PIERCE1; piercer of microtubule wall 1 protein
  K28114 PIERCE2; piercer of microtubule wall 2 protein
  K25472 SAXO; stabilizer of axonemal microtubules
  K25473 BBOF1; basal body-orientation factor 1
  K16530 AKAP14; A-kinase anchor protein 14
  K23029 EFHC1; EF-hand domain-containing protein 1
  K06228 FU; fused [EC:2.7.11.1]
  K25474 FAM183; protein FAM183
  K23851 EFCAB6; EF-hand calcium-binding domain-containing protein 6
  K24124 ARMC3; armadillo repeat-containing protein 3
  K25475 RIBC; RIB43A-like with coiled-coils protein
  K24509 VWA3; von Willebrand factor A domain-containing protein 3
  K24936 TTC28; tetratricopeptide repeat protein 28
  K28404 CIROZ; ciliated left-right organizer protein containing ZP-N domains
Sperm associated proteins
  K25373 ACRV1; acrosomal protein SP-10
  K25513 SPACA1; sperm acrosome membrane-associated protein 1
  K24198 SPACA3; sperm acrosome membrane-associated protein 3
  K19894 SPACA4, SAMP14; sperm acrosome membrane-associated protein 4
  K25514 SPACA6; sperm acrosome membrane-associated protein 6
  K25515 SPACA7; sperm acrosome membrane-associated protein 7
  K25516 SPACA9; sperm acrosome membrane-associated protein 9
  K19920 EQTN; equatorin
  K25529 IZUMO1; izumo sperm-egg fusion protein 1
  K25530 IZUMO1R, FOLR4; sperm-egg fusion protein Juno
  K28952 IZUMO2_3; izumo sperm-egg fusion protein 2/3
  K28953 IZUMO4; izumo sperm-egg fusion protein 4
  K06460 CD9, TSPAN29; CD9 antigen
  K25531 CFAP97D1; sperm axonemal maintenance protein CFAP97D1
  K21875 SPAG4, SUN4; sperm-associated antigen 4
  K25532 SPAG6; sperm-associated antigen 6
  K28866 SPAG8; sperm-associated antigen 8
  K24735 SPAG16; sperm-associated antigen 16
  K25533 SPAG17; sperm-associated antigen 17
  K25547 CCDC189; coiled-coil domain-containing protein 189
  K25548 DLEC1; deleted in lung and esophageal cancer protein 1
  K25549 LRGUK; leucine-rich repeat and guanylate kinase domain-containing protein
  K25550 MYCBP; c-Myc-binding protein
  K25551 CFAP45; cilia- and flagella-associated protein 45
  K24938 CFAP46, TTC40; cilia- and flagella-associated protein 46
  K25552 CFAP47; cilia- and flagella-associated protein 47
  K25553 CFAP54; cilia- and flagella-associated protein 54
  K25554 CFAP58; cilia- and flagella-associated protein 58
  K24226 CFAP65; cilia- and flagella-associated protein 65
  K28053 CFAP68; cilia- and flagella-associated protein 68
  K24227 CFAP69; cilia- and flagella-associated protein 69
  K25607 CFAP74; cilia- and flagella-associated protein 74
  K28054 CFAP77; cilia- and flagella-associated protein 77
  K25608 CFAP99; cilia- and flagella-associated protein 99
  K25609 CFAP157; cilia- and flagella-associated protein 157
  K28055 CFAP161; cilia- and flagella-associated protein 161
  K25610 CFAP221, PCDP1; cilia- and flagella-associated protein 221
  K25611 CFAP299; cilia- and flagella-associated protein 299
  K24762 WDR93; WD repeat-containing protein 93
  K25614 SPEF1; sperm flagellar protein 1
  K25615 SPEF2; sperm flagellar protein 2
  K17570 HYDIN; hydrocephalus-inducing protein
  K23223 PMFBP1; polyamine-modulated factor 1-binding protein 1
  K25616 SPATA4; spermatogenesis-associated protein 4
  K23224 SPATA6; spermatogenesis-associated protein 6
  K19655 SPATA7; spermatogenesis-associated protein 7
  K26121 SPATA16; spermatogenesis-associated protein 16
  K25546 SPATA17; spermatogenesis-associated protein 17
  K21876 SUN5; SUN domain-containing protein 5
  K23403 SPERT, CBY2; spermatid-associated protein
  K27712 CCDC146; coiled-coil domain-containing protein 146
  K25624 CCDC172; coiled-coil domain-containing protein 172
  K25625 CCDC181; coiled-coil domain-containing protein 181
  K04181 CCR6, CD196; C-C chemokine receptor type 6
  K23125 DEFB1; beta-defensin 1
  K25707 LYZL; lysozyme [EC:3.2.1.17]
  K25438 LYZL4; lysozyme-like protein 4
  K24817 MROH2, HEATR7B; maestro heat-like repeat-containing protein family member 2
  K25628 TCP11; T-complex protein 11
  K16942 SEPT2; septin 2
  K16938 SEPT3_9_12; septin 3/9/12
  K16943 SEPT4; septin 4
  K16939 SEPT6_8_11; septin 6/8/11
  K16944 SEPT7, CDC3; septin 7
  K16520 AKAP3; A-kinase anchor protein 3
  K16521 AKAP4; A-kinase anchor protein 4
  K26675 FSIP2; fibrous sheath-interacting protein 2
  K24123 ARMC2; armadillo repeat-containing protein 2
  K25629 CABYR; calcium-binding tyrosine phosphorylation-regulated protein
  K25630 FSCB; fibrous sheath CABYR-binding protein
  K25631 FLACC1, ALS2CR12; flagellum-associated coiled-coil domain-containing protein 1
  K25632 TSGA10; testis-specific gene 10 protein
  K25633 SPA17; sperm surface protein Sp17
  K25635 ODF1; outer dense fiber protein 1
  K16479 ODF2; outer dense fiber protein 2
  K25636 ODF3; outer dense fiber protein 3
  K25637 ODF4; outer dense fiber protein 4
  K25638 RHPN1; rhophilin-1
  K25456 ROPN1; ropporin-1
  K16889 CATSPER1; cation channel sperm-associated protein 1
  K16890 CATSPER2; cation channel sperm-associated protein 2
  K16891 CATSPER3; cation channel sperm-associated protein 3
  K16892 CATSPER4; cation channel sperm-associated protein 4
  K16893 CATSPERB; cation channel sperm-associated protein subunit beta
  K16894 CATSPERG; cation channel sperm-associated protein subunit gamma
  K16895 CATSPERD; cation channel sperm-associated protein subunit delta
  K25642 CATSPERE; cation channel sperm-associated protein subunit epsilon
  K25643 CATSPERZ, TEX40; cation channel sperm-associated protein subunit zeta
  K13697 ABHD2; abhydrolase domain-containing protein 2
  K25644 CABCOCO1; ciliary-associated calcium-binding coiled-coil protein 1
  K25645 CABS1; calcium-binding and spermatid-specific protein 1
  K25646 EFCAB9; EF-hand calcium-binding domain-containing protein 9
  K25647 ENKUR; enkurin
  K25648 MYCBPAP, AMAP1; MYCBP-associated protein
  K25131 PRSS37; inactive serine protease 37
  K24298 QRICH2; glutamine-rich protein 2
  K24148 RNF151; RING finger protein 151
  K14726 SLC9A10_11; solute carrier family 9 (sodium/hydrogen exchanger), member 10/11
  K23994 SLC9B1_2; solute carrier family 9B (sodium/hydrogen exchanger), member 1/2
  K25095 SLIRP; SRA stem-loop-interacting RNA-binding protein, mitochondrial
  K19528 SYCP3; synaptonemal complex protein 3
  K24574 TEX11; testis-expressed protein 11
  K19537 TEX12; testis-expressed protein 12
  K25679 TEX13; testis-expressed protein 13
  K17540 TEX14, SGK307; inactive serine/threonine-protein kinase TEX14
  K25680 TEX15; testis-expressed protein 15
  K25681 TEX19; testis-expressed protein 19
  K25682 TEX22; testis-expressed protein 22
  K25683 FAM9, TEX39; protein FAM9
  K25697 TSGA13; testis-specific gene 13 protein
  K25698 TPPP2; tubulin polymerization-promoting protein family member 2
  K08811 TSSK, STK22; testis-specific serine kinase [EC:2.7.11.1]
  K16492 TSKS; testis-specific serine kinase substrate
  K24178 TTC21A, IFT139A; tetratricopeptide repeat protein 21A
  K24937 TTC29; tetratricopeptide repeat protein 29
  K25699 TXNDC8, SPTRX3; thioredoxin domain-containing protein 8
  K22532 WBP2NL; postacrosomal sheath WW domain-binding protein
  K26106 M1AP; meiosis 1 arrest protein
  K26198 ARMCX4; armadillo repeat-containing X-linked protein 4
  K26199 BCORL1; BCL-6 corepressor-like protein 1
  K26555 DNHD1; dynein heavy chain domain-containing protein 1
  K26737 IQCN; IQ domain-containing protein N
  K26807 GGN; gametogenetin
  K26999 BPY2; testis-specific basic protein Y 2
  K27449 PRY; PTPN13-like protein, Y-linked
  K27622 PRSS42_43_44; serine protease 42/43/44
  K27856 LRRC23; leucine-rich repeat-containing protein 23
  K27901 ACTL7; actin-like protein 7
  K27902 ACTL9; actin-like protein 9
  K27949 ADAM3; disintegrin and metalloproteinase domain-containing protein 3
  K27950 TMPRSS12; transmembrane protease serine 12 [EC:3.4.21.-]
  K28057 CYLC; cylicin
  K28110 CIMIP2A, FAM166A; ciliary microtubule inner protein 2A
  K28661 GLCCI1; glucocorticoid-induced transcript 1 protein
  K28921 MEIG1; meiosis-expressed gene 1 protein
  K26163 PACRG; parkin coregulated gene protein
  K28922 MORN2; MORN repeat-containing protein 2
  K28923 MORN3; MORN repeat-containing protein 3
  K28980 GOLGA6; golgin subfamily A member 6
  K29063 DYDC; DPY30 domain-containing protein

[Other cilia and associated proteins]
Stereociliary proteins
  K24636 STRC; stereocilin
  K24047 ESPN; espin
  K08834 MYO3, DFNB30; myosin III [EC:2.7.11.1]
  K17277 EPS8; epidermal growth factor receptor kinase substrate 8
  K15837 GPSM2; G-protein signaling modulator 2
  K06639 CDC14; cell division cycle 14 [EC:3.1.3.16 3.1.3.48]
  K06499 CEACAM, CD66; carcinoembryonic antigen-related cell adhesion molecule
  K06087 CLDN; claudin
  K05025 CLIC5; chloride intracellular channel protein 5
  K00545 COMT; catechol O-methyltransferase [EC:2.1.1.6]
  K25700 CTHRC1; collagen triple helix repeat-containing protein 1
  K23538 ELMOD; ELMO domain-containing protein
  K17479 GRXCR1; glutaredoxin domain-containing cysteine-rich protein 1
  K24294 GRXCR2; glutaredoxin domain-contaning cysteine-rich protein 2
  K15010 HOMER; homer
  K23893 LHFPL; LHFPL tetraspan subfamily member protein
  K24822 LOXHD1; lipoxygenase homology domain-containing protein 1
  K25701 MORN4; MORN repeat-containing protein 4
  K25030 OTOG, OTOGL; otogelin
  K16910 PTPRQ; receptor-type tyrosine-protein phosphatase Q [EC:3.1.3.48]
  K24818 RIPOR, FAM65; Rho family-interacting cell polarization regulator
  K21841 TBC1D24; TBC1 domain family member 24
  K18273 TECTA; alpha-tectorin
  K25702 TECTB; beta-tectorin
  K21988 TMC; transmembrane channel-like protein
  K08870 TWF; twinfilin
  K25703 VEZT; vezatin
  K24437 TSEAR; thrombospondin-type laminin G domain and EAR repeat-containing protein
  K25704 ZSWIM6; zinc finger SWIM domain-containing protein 6
  K27624 PKHD1L1; fibrocystin-L
  K27919 USP53; inactive ubiquitin carboxyl-terminal hydrolase 53
Other cilium assembly proteins
  K16464 CEP250, CNAP1; centrosomal protein CEP250
  K20800 DPCD; protein DPCD
  K22858 JBTS26; protein JBTS26
  K24931 TTC17; tetratricopeptide repeat protein 17
  K24934 TTC23; tetratricopeptide repeat protein 23
  K24941 TTC36, HBP21; tetratricopeptide repeat protein 36
  K24352 UBXN10; UBX domain-containing protein 10
  K24260 WDR11; WD repeat-containing protein 11
  K25788 CATIP; ciliogenesis-associated TTC17-interacting protein
